Pathway figure: Enteroviruses regulate apoptosis through the PI3K/AKT pathway
Paper: Regulation of Apoptosis by Enteroviruses. Yalan Lai, et al. Front Microbiol. 2020;11:1145. PMC7283464, FIGURE 2
Candidate Homo sapiens genes, from OCR of the figure and alias matching: BAX, MDM2, BAD

Caption: Enteroviruses regulate apoptosis through the PI3K/AKT pathway. (a) Enteroviruses interact with cellular receptors to induce JNK phosphorylation. (b) Activated JNK activates Bax-dependent apoptosis. (1) Enteroviruses interact with cell receptors to activate the PI3K/AKT pathway. (2) PI3K activates Akt by phosphorylating threonine (Thr) 308 and serine (Ser) 473 on Akt. (3) Activated Akt phosphorylates NF-κB, MDM2, and ASK1. Phosphorylation of NF-κB activates its transcription function, allowing it to enhance the expression of the antiapoptotic protein Bcl-xl. Phosphorylated MDM2 can inactivate or degrade P53, thereby blocking the P53-mediated proapoptotic transcription reaction. (4) Activated Akt directly phosphorylates Bad, Bax, and caspase 9, causing them to lose their ability to promote apoptosis and thereby effectively blocking apoptosis. (5) ASK1 is the upstream regulatory factor of JNK, and phosphorylated ASK1 negatively regulates the activation of JNK, thereby delaying activation of the proapoptotic protein Bax and effectively inhibiting apoptosis.
